alpha-glycerophosphoric acid
Jaculus orientalis, Comparative Toxicogenomics Database, MeSH C029620

Interactions in context:
- GPD1 protein results in increased oxidation of alpha-glycerophosphoric acid (PMID 11952153)
